Mechanisms by which hyperglycemia (HG) triggers mitochondrial dysfunction and subsequent inflammatory responses
Mitochondria-mediated inflammation and diabetic wound healing: mechanisms and therapeutic strategies. Yao Chen, et al. Front Pharmacol. 2026 Apr 01;17(NA). PMC13080253, F1

Mechanisms by which hyperglycemia (HG) triggers mitochondrial dysfunction and subsequent inflammatory responses. Hyperglycemia enhances the mitochondrial tricarboxylic acid (TCA) cycle and increases electron (e−) leakage from the electron transport chain (ETC.), leading to elevated reactive oxygen species (ROS) production. Concurrently, reactions such as the Fenton reaction also promote ROS generation. On one hand, ROS degrades IκBα through mechanisms like phosphorylation, allowing NF-κB dimers to translocate into the nucleus and induce the transcription of inflammatory factors such as TNF-α, IL-6, and IL-1β. On the other hand, decreased mitochondrial membrane potential, cytochrome c (Cyt c) release, and damage-associated molecular patterns (DAMPs) including DNA fragments activate the NLRP3 inflammasome. This promotes the release of IL-1β and IL-18 and, via the cGAS-STING pathway, induces pyroptosis, ultimately sustaining the inflammatory state in diabetic chronic wounds. TCA tricarboxylic acid, ETC., electron transport chain, ROS reactive oxygen species, IκBα Inhibitor of Kappa B Alpha, NF-κB Nuclear Factor Kappa B, TNF-α Tumor Necrosis Factor-Alpha, IL-6 Interleukin-6, IL-1β Interleukin-1β, Cyt c Cytochrome c, DAMPs Damage-Associated Molecular Patterns, NLRP3 NLR Family Pyrin Domain Containing 3, IL-18 Interleukin-18, cGAS cyclic GMP-AMP Synthase, STING Stimulator of Interferon Genes

Candidate Homo sapiens genes, from OCR of the figure and alias matching: SOD1, SOD2, SOD3, NLRP3, IL1A, IL1B, IL18, PSMA1, PSMA2, PSMA3, PSMA4, PSMA5, PSMA6, PSMA7, PSMA8, PSMB1, PSMB10, PSMB2, PSMB3, PSMB4, PSMB5, PSMB6, PSMB7, PSMB8, PSMB9, PSMC1, PSMC2, PSMC3, PSMC4, PSMC5, PSMC6, PSMD1, PSMD10, PSMD11, PSMD12, PSMD13, PSMD14, PSMD2, PSMD3, PSMD4, PSMD5, PSMD6, PSMD7, PSMD8, PSMD9, PSME1, PSME2, PSME3, PSMF1, SEM1, USP5, NFKB1, RELA, RELB, REL, NFKB2, TNF, IL6
